Curated chemical-gene interactions, Comparative Toxicogenomics Database
Organism: Mus musculus

The compound results in decreased expression of mRNA:
- C3, Tff1 (PMID 32771489)

The compound results in increased expression of protein:
- Casp3 (PMID 32771489)
- Mstn (PMID 33034787)

The compound results in decreased expression of protein:
- Esr1 (PMID 32771489)

The compound results in increased expression of mRNA:
- Nos3 (PMID 12354446)

Interactions in context:
- the compound inhibits the reaction [Nitroglycerin results in increased expression of CYBB mRNA] (PMID 16633368)
- HNF4A protein results in increased secretion of the compound (PMID 27160211)
- the compound inhibits the reaction [[Dietary Fats co-treated with Streptozocin] results in increased expression of KDR protein] (PMID 27097221)
- NOS3 protein affects the susceptibility to the compound (PMID 12354446)
- the compound inhibits the reaction [[Dietary Fats co-treated with Streptozocin] results in increased expression of PECAM1 protein] (PMID 27097221)
- the compound inhibits the reaction [[Dietary Fats co-treated with Streptozocin] results in increased expression of SERPINE2 protein] (PMID 27097221)
- the compound inhibits the reaction [[TGFB1 protein co-treated with Serotonin] results in increased secretion of SERPINE2 protein] (PMID 27097221)
- SLCO1A4 protein affects the transport of the compound (PMID 19833843)
- the compound inhibits the reaction [[Dietary Fats co-treated with Streptozocin] results in increased expression of TGFB1 protein] (PMID 27097221)

Effects on cell and tissue processes:
- the compound results in increased negative regulation of cholesterol biosynthetic process, in Serum (PMID 32771489)
- [the compound results in increased negative regulation of cholesterol biosynthetic process] which results in decreased abundance of Cholesterol, in Serum (PMID 32771489)
- the compound results in increased negative regulation of mitotic cell cycle, in Mammary Glands, Animal, Tumor Cells, Cultured, Allografts (PMID 32771489)
- the compound results in increased negative regulation of nitric oxide biosynthetic process, in Mammary Glands, Animal, Tumor Cells, Cultured, Allografts (PMID 32771489)
- the compound results in increased positive regulation of apoptotic process, in Mammary Glands, Animal, Tumor Cells, Cultured, Allografts (PMID 32771489)
- [8-((4-chlorophenyl)thio)cyclic-3',5'-AMP results in increased xenobiotic export from cell] which results in increased secretion of the compound, in Hepatocytes, Cells, Cultured (PMID 27160211)
- [Taurocholic Acid results in increased xenobiotic export from cell] which results in increased secretion of the compound, in Hepatocytes, Cells, Cultured (PMID 27160211)

Compound: Rosuvastatin Calcium (MeSH D000068718)
